Drug: Bietaserpine (prop.INN)
KEGG drug D07167

## Properties
- Formula: C39H53N3O9
- Exact mass: 707.3782
- Mol weight: 707.85

## Efficacy
- Antihypertensive

## Class
- Cardiovascular agent
- DG01738  Centrally-acting antiadrenergic
- DG01737  Rauwolfia alkaloid

## Classification
- Anatomical Therapeutic Chemical (ATC) classification > C CARDIOVASCULAR SYSTEM > C02 ANTIHYPERTENSIVES > C02A ANTIADRENERGIC AGENTS, CENTRALLY ACTING > C02AA Rauwolfia alkaloids > C02AA07 Bietaserpine
- Drug groups > Cardiovascular agent > DG01738  Centrally-acting antiadrenergic > DG01737  Rauwolfia alkaloid

## Comment
- Rauwolfia alkaloid
- Reserpine derivative
- ATC code: C02AA07

## Cross-references
- CAS: 53-18-9
- PubChem: 51091506
- LigandBox: D07167
- NIKKAJI: J4.141F
